Evans Blue
Mus musculus, Comparative Toxicogenomics Database, MeSH D005070

Effects on cell and tissue processes:
- kaempferol inhibits the reaction [[lipopolysaccharide, Escherichia coli O111 B4 results in decreased endothelial cell-cell adhesion] which results in increased uptake of Evans Blue], in Lung (PMID 38823539)
- [lipopolysaccharide, Escherichia coli O111 B4 results in decreased endothelial cell-cell adhesion] which results in increased uptake of Evans Blue, in Lung (PMID 38823539)
- daidzin inhibits the reaction [[Pentylenetetrazole affects establishment of blood-brain barrier] which results in increased uptake of Evans Blue], in Brain (PMID 32450180)
- Diazepam inhibits the reaction [[Pentylenetetrazole affects establishment of blood-brain barrier] which results in increased uptake of Evans Blue], in Brain (PMID 32450180)
- [Pentylenetetrazole affects establishment of blood-brain barrier] which results in increased uptake of Evans Blue, in Brain (PMID 32450180)
- 3-(4-chlorophenylselanyl)-1-methyl-1H-indole inhibits the reaction [[Lipopolysaccharides results in decreased maintenance of blood-brain barrier] which results in increased abundance of Evans Blue], in Blood-Brain Barrier (PMID 33038329)
- [Lipopolysaccharides results in decreased maintenance of blood-brain barrier] which results in increased abundance of Evans Blue, in Blood-Brain Barrier (PMID 33038329)
- [Cyclophosphamide results in increased positive regulation of vascular permeability] which results in increased transport of Evans Blue, in Urinary Bladder (PMID 39378958)
- kaempferol inhibits the reaction [[Lipopolysaccharides affects regulation of establishment of endothelial barrier] which results in increased abundance of Evans Blue], in Lung (PMID 36243145)
- [Lipopolysaccharides affects regulation of establishment of endothelial barrier] which results in increased abundance of Evans Blue, in Lung (PMID 36243145)
- [Cyclophosphamide affects regulation of vascular permeability] which results in increased transport of Evans Blue, in Urinary Bladder (PMID 39378958)
- fosaprepitant inhibits the reaction [[Cyclophosphamide affects regulation of vascular permeability] which results in increased transport of Evans Blue], in Urinary Bladder (PMID 39378958)
